Valine, Leucine, and Isoleucine Metabolism in an unnamed organism
Subsystem of  (BioModels MODEL2408040001), a genome-scale metabolic model of an unnamed organism. It holds 33 reactions and 39 genes.

1. acetolactate synthase, EC 4.1.3.18
   H+ + 2 Pyruvate → CO2 + (S)-2-Acetolactate  (cytoplasm)
   Genes: (SCO5512 and SCO5513) or SCO2769

2. acetohydroxy acid isomeroreductase, EC 1.1.1.86
   NADPH + H+ + (S)-2-Acetolactate → NADP+ + (R)-2,3-Dihydroxy-3-methylbutanoate  (cytoplasm)
   Genes: SCO5514 or SCO7154

3. dihydroxy-acid dehydratase (2,3-dihydroxy-3-methylbutanoate), EC 4.2.1.9
   (R)-2,3-Dihydroxy-3-methylbutanoate → H2O + 3-Methyl-2-oxobutanoate  (cytoplasm)
   Genes: SCO1176 or SCO1888 or SCO3345

4. 2-isopropylmalate synthase, EC 4.1.3.12
   H2O + Acetyl-CoA + 3-Methyl-2-oxobutanoate → CoA + H+ + 3-Carboxy-3-hydroxy-4-methylpentanoate  (cytoplasm)
   Genes: SCO2528 or SCO5529

5. 2-isopropylmalate hydratase, EC 4.2.1.33
   H2O + 2-Isopropylmaleate ⇌ 3-Carboxy-3-hydroxy-4-methylpentanoate  (cytoplasm)
   Genes: SCO5553 and SCO5554

6. 2-oxoisovalerate dehydrogenase (acylating; 3-methyl-2-oxobutanoate), EC 1.2.1.25
   CoA + NAD+ + 3-Methyl-2-oxobutanoate → NADH + CO2 + Isobutyryl-CoA  (cytoplasm)
   Genes: ((SCO3816 and SCO3817) or (SCO3830 and SCO3831)) and (SCO3815 or SCO3829) and (SCO0884 or SCO2180 or SCO4919)

7. acyl-CoA dehydrogenase (Isobutiryl-CoA), EC 1.3.99.12
   FAD + Isobutyryl-CoA → FADH2 + 2-Methylprop-2-enoyl-CoA  (cytoplasm)
   Genes: SCO2779

8. 3-hydroxyacyl-CoA dehydratase (3-hydroxyisobutyryl-CoA), EC 4.2.1.17
   H2O + 2-Methylprop-2-enoyl-CoA → (S)-3-Hydroxyisobutyryl-CoA  (cytoplasm)
   Genes: SCO6732

9. 3-hydroxyisobutyryl-CoA hydrolase, EC 3.1.2.4
   H2O + (S)-3-Hydroxyisobutyryl-CoA → CoA + H+ + 3-Hydroxy-2-methylpropanoate  (cytoplasm) Closed in the default model.

10. 3-hydroxyisobutyrate dehydrogenase, EC 1.1.1.31
   NAD+ + 3-Hydroxy-2-methylpropanoate ⇌ H+ + NADH + (S)-Methylmalonate semialdehyde  (cytoplasm)
   Genes: SCO0907

11. valine transaminase, EC 2.6.1.42
   2-Oxoglutarate + L-Valine ⇌ L-Glutamate + 3-Methyl-2-oxobutanoate  (cytoplasm)
   Genes: SCO1546 or SCO5523

12. isoleucine transaminase, EC 2.6.1.42
   2-Oxoglutarate + L-Isoleucine ⇌ L-Glutamate + (S)-3-Methyl-2-oxopentanoate  (cytoplasm)
   Genes: SCO1546 or SCO5523

13. 2-oxoisovalerate dehydrogenase (acylating; 3-methyl-2-oxopentanoate), EC 1.2.1.25
   CoA + NAD+ + (S)-3-Methyl-2-oxopentanoate → NADH + CO2 + 2-Methylbutanoyl-CoA  (cytoplasm)
   Genes: ((SCO3816 and SCO3817) or (SCO3830 and SCO3831)) and (SCO3815 or SCO3829) and (SCO0884 or SCO2180 or SCO4919)

14. acyl-CoA dehydrogenase (2-Methyl-butanoyl-CoA), EC 1.3.99.2
   FAD + 2-Methylbutanoyl-CoA → FADH2 + trans-2-Methylbut-2-enoyl-CoA  (cytoplasm)
   Genes: SCO2779

15. 2-Methylprop-2-enoyl-CoA (2-Methylbut-2-enoyl-CoA), EC 4.2.1.17
   H2O + trans-2-Methylbut-2-enoyl-CoA → (S)-3-Hydroxy-2-methylbutyryl-CoA  (cytoplasm)
   Genes: SCO6732

16. 3-hydroxyacyl-CoA dehydrogenase (2-Methylacetoacetyl-CoA), EC 1.1.1.35
   NAD+ + (S)-3-Hydroxy-2-methylbutyryl-CoA ⇌ H+ + NADH + 2-Methyl-3-acetoacetyl-CoA  (cytoplasm)
   Genes: SCO6732

17. acetyl-CoA C-acetyltransferase, EC 2.3.1.9
   CoA + 2-Methyl-3-acetoacetyl-CoA ⇌ Acetyl-CoA + Propanoyl-CoA  (cytoplasm)
   Genes: SCO6788 or SCO1324 or SCO4502 or SCO6027

18. leucine transaminase, EC 2.6.1.42
   2-Oxoglutarate + L-Leucine ⇌ L-Glutamate + 4-Methyl-2-oxopentanoate  (cytoplasm)
   Genes: SCO1546 or SCO5523

19. 2-oxoisovalerate dehydrogenase (acylating; 4-methyl-2-oxopentaoate), EC 1.2.1.25
   CoA + NAD+ + 4-Methyl-2-oxopentanoate → NADH + CO2 + Isovaleryl-CoA  (cytoplasm)
   Genes: ((SCO3816 and SCO3817) or (SCO3830 and SCO3831)) and (SCO3815 or SCO3829) and (SCO0884 or SCO2180 or SCO4919)

20. acyl-CoA dehydrogenase (Isovaleryl-CoA), EC 1.3.99.10
   FAD + Isovaleryl-CoA → FADH2 + 3-Methylbut-2-enoyl-CoA  (cytoplasm)
   Genes: SCO2779

21. methylcrotonoyl-CoA carboxylase, EC 6.4.1.4
   ATP + Bicarbonate + 3-Methylbut-2-enoyl-CoA → H+ + ADP + Phosphate + 3-Methylglutaconyl-CoA  (cytoplasm)
   Genes: SCO2776 and SCO2777

22. methylglutaconyl-CoA hydratase, EC 4.2.1.18
   H2O + 3-Methylglutaconyl-CoA ⇌ Hydroxymethylglutaryl-CoA  (cytoplasm)

23. hydroxymethylglutaryl-CoA lyase, EC 4.1.3.4
   Hydroxymethylglutaryl-CoA → Acetyl-CoA + Acetoacetate  (cytoplasm)
   Genes: SCO2778

24. 3-oxoacid CoA-transferase (Succinyl-CoA: acetoacetate), EC 2.8.3.5
   Succinyl-CoA + Acetoacetate → Succinate + Acetoacetyl-CoA  (cytoplasm)
   Genes: SCO6702 and SCO6703

25. isoleucine dehydrogenase (NAD, irreversible)
   H2O + NAD+ + L-Isoleucine → H+ + NADH + Ammonium + (S)-3-Methyl-2-oxopentanoate  (cytoplasm)
   Genes: SCO4089

26. 3-isopropylmalate dehydrogenase, EC 1.1.1.85
   NAD+ + 3-Carboxy-2-hydroxy-4-methylpentanoate → H+ + NADH + 3-Carboxy-4-methyl-2-oxopentanoate  (cytoplasm)
   Genes: SCO5522

27. 2-Oxo-4-methyl-3-carboxypentanoate decarboxylation, EC 1.1.1.85
   H+ + 3-Carboxy-4-methyl-2-oxopentanoate → CO2 + 4-Methyl-2-oxopentanoate  (cytoplasm)
   Genes: none (spontaneous)

28. 3-isopropylmalate dehydratase, EC 4.2.1.33
   3-Carboxy-2-hydroxy-4-methylpentanoate ⇌ H2O + 2-Isopropylmaleate  (cytoplasm)
   Genes: SCO5553 and SCO5554

29. L-threonine deaminase, EC 4.3.1.19
   L-Threonine → Ammonium + 2-Oxobutanoate  (cytoplasm)
   Genes: SCO0821 or SCO4962

30. 2-aceto-2-hydroxybutanoate synthase, EC 2.2.1.6
   H+ + Pyruvate + 2-Oxobutanoate → CO2 + (S)-2-Aceto-2-hydroxybutanoate  (cytoplasm)
   Genes: (SCO5512 and SCO5513) or SCO2769

31. ketol-acid reductoisomerase (2-Aceto-2-hydroxybutanoate), EC 1.1.1.86
   NADPH + H+ + (S)-2-Aceto-2-hydroxybutanoate → NADP+ + (R)-2,3-Dihydroxy-3-methylpentanoate  (cytoplasm)
   Genes: SCO5514 or SCO7154

32. Dihydroxy-acid dehydratase (2,3-dihydroxy-3-methylpentanoate), EC 4.2.1.9
   (R)-2,3-Dihydroxy-3-methylpentanoate → H2O + (S)-3-Methyl-2-oxopentanoate  (cytoplasm)
   Genes: SCO1176 or SCO1888 or SCO3345

33. valine dehydrogenase (NAD, irreversible), EC 1.4.1.23
   H2O + NAD+ + L-Valine → H+ + NADH + Ammonium + 3-Methyl-2-oxobutanoate  (cytoplasm)
   Genes: SCO4089